Automatic matches of the figure's words to Homo sapiens gene names (unchecked): ACTD, TK1, TK2, DCTD, DCK, CDA

Caption: Schematic representation of the main enzyme pathways involved in mitochondrial pyrimidine dNTPs metabolism. Proteins involved in the de novo synthesis pathway are depicted in blue. Kinases involved in the deoxynucleoside salvage pathway are depicted in red. Enzymes participating in catabolism of dNs are depicted in purple. Nucleoside transporters from cytosol to mitochondria are represented in green. Abbreviations: CDA, cytidine deaminase; cdN, cytosolic deoxyribonucleotidase; dCTD, dCMP deaminase; dCK, deoxycytidine kinase; ENT1, equilibrative nucleoside transporter 1; mdN, mitochondrial deoxyribonucleotidase; NDPK, nucleotide diphosphate kinase; NMPK, nucleotide monophosphate kinase; TK1, thymidine kinase 1; TK2, thymidine kinase 2; TP, thymidine phosphorylase; TS, thymidylate synthase; RNR, ribonucleotide reductase. (For interpretation of the references to colour in this figure legend, the reader is referred to the web version of this article.)
Paper: Age-related metabolic changes limit efficacy of deoxynucleoside-based therapy in thymidine kinase 2-deficient mice. Cora Blázquez-Bermejo, et al. EBioMedicine. 2019 Aug;46:342-355. PMC6711114, Fig. 1
Pathway figure: The main enzyme pathways involved in mitochondrial pyrimidine dNTPs metabolism
